Compound: Vernolate
KEGG compound C19097

[Properties]
- Formula: C10H21NOS
- Exact mass: 203.1344
- Mol weight: 203.3448

[Classification]
- Pesticides > Obsolete pesticides > Herbicides > Thiocarbamate herbicides

[Cross-references]
- CAS: 1929-77-7
- PubChem: 124489769
- ChEBI: 82219
